POLD3
Organism: Homo sapiens
Identifier: Q15054
Protein name: DNA polymerase delta subunit 3

Regulation collected from pathway and interaction resources:
1. POLD2 (DNA polymerase delta subunit 2) activates POLD3 [HINT, HPRD, IntAct, Wang; PMID 16000169, 16510448, 18818516, 31449058, 32111820, 33961781, 10852724]
2. POLD1 (DNA polymerase delta catalytic subunit) activates POLD3 [HINT, HPRD, SPIKE, Wang; PMID 12403614, 26496610, 31449058, 33961781, 10852724, 17145710]
3. E2F3 (Transcription factor E2F3) activates POLD3 [ACSN, SPIKE; PMID 12748276, 15574595, 18319725]
4. E2F4 (Transcription factor E2F4) inhibits POLD3 [ACSN, SPIKE; PMID 15574595, 18319725]
5. E2F6 (Transcription factor E2F6) inhibits POLD3 [ACSN, SPIKE; PMID 15574595, 18319725]
6. POLD4 (DNA polymerase delta subunit 4) activates POLD3 [HINT, Wang; PMID 16510448, 31449058]
7. PPP1CA (Serine/threonine-protein phosphatase PP1-alpha catalytic subunit) acts on POLD3 [DEPOD; PMID 18826257]
8. PPP1CB (Serine/threonine-protein phosphatase PP1-beta catalytic subunit) acts on POLD3 [DEPOD; PMID 18826257]
9. PPP1CC (Serine/threonine-protein phosphatase PP1-gamma catalytic subunit) acts on POLD3 [DEPOD; PMID 18826257]
10. PRKACA (cAMP-dependent protein kinase catalytic subunit alpha) inhibits POLD3 [HPRD, PhosphoSite, SIGNOR, iPTMnet, phosphoELM; PMID 22148433]
11. Signalling regulators without a cited paper, each activates POLD3: FEN1, LIG1 [Wang]; SRA1 [Cui2007, Wang]
12. AR (Androgen receptor) regulates transcription of POLD3 [HTRIdb; PMID 20610535]
13. FOXP3 (Forkhead box protein P3) regulates transcription of POLD3 [HTRIdb; PMID 20554955]
14. Small molecules without a cited paper, each acts on POLD3: 119182, 60750, 6253, 657237 [CancerDrugsDB]
15. Phosphorylation at Ser458 by PRKACA [HPRD, PhosphoSite, SIGNOR, phosphoELM; PMID 22148433]
16. Binding partners, no direction known: APP [HINT, InnateDB; PMID 21244100, 21832049]; PCNA [BioGRID, DIP, ELM, HINT, HPRD, IntAct, LMPID, Lit-BM-17, SPIKE, Wang; PMID 11595739, 15576034, 10219083, 11328591, 12171929, 12403614, 16000169, 16510448, 16763556, 24695737, 26496610]; REV1 [ELM, HINT, Lit-BM-17; PMID 26982350, 23254330]

Intercellular roles and location: intracellular